Pathway figure: ROS homeostasis regulates plant cold tolerance
Paper: Understanding cold stress response mechanisms in plants: an overview. Zhenfeng Qian, et al. Front Plant Sci. 2024;15(NA). PMC11576170, F4
Possible Homo sapiens genes, matched automatically to the figure's text: MYB, ENO2, CAT, TCP1

Caption: ROS homeostasis regulates plant cold tolerance. The Ca2+ signal is not only associated with the generation of early ROS signals but also promotes the clearance of excessive ROS. In addition, plants can scavenge excess ROS by increasing the activity of antioxidant enzymes, such as SOD, POD, CAT, GPX, APX, GSTU, and AsA. Moreover, H2O2, as a signaling molecule, positively regulates the expression of CBF1. Furthermore, CBF is involved in the biosynthetic pathway of anthocyanins and promotes ROS clearance
